A schematic representation of the signaling pathway involved in the rapid arrest of leaf primordium growth upon low R/FR perception
A novel regulatory circuit underlying plant response to canopy shade. Monica Carabelli, et al. Plant Signal Behav. 2008 Feb;3(2):137-139. PMC2634005, F1

A schematic representation of the signaling pathway involved in the rapid arrest of leaf primordium growth upon low R/FR perception. Low R/FR light in a canopy is sensed through the phytochrome system, and the perception of a varying R/FR ratio is achieved through a change in the equilibrium of the Pr and Pfr forms of phytochromes. Phytochrome-mediated signals rapidly induce auxin changes perceived by TIR1. When auxin concentrations increase, auxin binds to the TIR1 receptor in the SCFTIR1 complex, leading to recruitment of the Aux/IAA repressors to TIR1. Once recruited to the SCFTIR1 complex, the repressors enter a pathway that leads to their destruction and the subsequent activation of ARF transcription factors. Among the ARF targets are the Aux/IAA genes themselves, which produce nascent Aux/IAA proteins that restore repression upon the pathway in a negative feedback loop. ARF activators bind to auxin-response elements in promoters of auxin-response genes. Among them is AtCKX6 a gene encoding a cytokinin oxidase involved in cytokinin breakdown. The activity of AtCKX6 resulting in a reduction of cytokinin levels diminishes cell proliferation in developing leaf primordia.
